Enzyme: RAF
Species: Mus musculus
Database: iPTMnet
Note: the organism is that of the substrates

Substrates (phosphorylation sites) (2):
- Map2k1 (mitogen-activated protein kinase kinase 1): S218 (UniProt); PMID 10409742
- Map2k2 (mitogen-activated protein kinase kinase 2): S222 (UniProt); PMID 10409742
